Glycine biosynthesis in Streptococcus mutans serotype c (strain ATCC 700610 / UA159)

Class: Amino-acid biosynthesis

Sub-pathway: glycine from L-serine
Step 1 of 1: Serine hydroxymethyltransferase, gene glyA (SMU_1082), UniProt Q8DU67, EC 2.1.2.1
  (6R)-5,10-methylene-5,6,7,8-tetrahydrofolate + glycine + H2O = (6S)-5,6,7,8-tetrahydrofolate + L-serine [RHEA:15481]
  Cofactors: pyridoxal 5'-phosphate
  Location: Cytoplasm
  Function: Catalyzes the reversible interconversion of serine and glycine with tetrahydrofolate (THF) serving as the one-carbon carrier. This reaction serves as the major source of one-carbon groups required for the biosynthesis of purines, thymidylate, methionine, and other important biomolecules. Also exhibits THF-independent aldolase activity toward beta-hydroxyamino acids, producing glycine and aldehydes, via a retro-aldol mechanism.
  Evidence for the pathway: by sequence model
